Pathway figure: Biosynthetic pathway of Cu(i)Mbn (23). The scheme includes oxidation catalyzed by MbnBC, transamination at leucine catalyzed by the aminotransferase MbnN, and secretion by the multidrug exporter MbnM
Paper: Unusual cysteine modifications in natural product biosynthesis. Yaojie Gao, et al. RSC Chem Biol. 2024 Feb 9;5(4). PMC10989515, F10
Automatic matches of the figure's words to Homo sapiens gene names (unchecked): TBL1XR1, IGKV3D-11, TMED3, H3P22, SEMA6A, PRTN3
